Cyclosporine
Canis lupus familiaris, Comparative Toxicogenomics Database, MeSH D016572

Effects on cell and tissue processes:
- Cyclosporine results in decreased glycosphingolipid biosynthetic process, in Madin Darby Canine Kidney Cells (PMID 14662772)
- [Cyclosporine results in decreased glycosphingolipid biosynthetic process] which results in decreased abundance of globotriaosylceramide, in Madin Darby Canine Kidney Cells (PMID 14662772)
- [Cyclosporine results in decreased glycosphingolipid biosynthetic process] which results in decreased abundance of Glucosylceramides, in Madin Darby Canine Kidney Cells (PMID 14662772)
- [Cyclosporine results in decreased glycosphingolipid biosynthetic process] which results in decreased abundance of Lactosylceramides, in Madin Darby Canine Kidney Cells (PMID 14662772)
- Cyclosporine inhibits the reaction [Shiga Toxin 1 results in increased positive regulation of cell death], in Madin Darby Canine Kidney Cells (PMID 14662772)
- [Cyclosporine results in decreased activity of ABCB1 protein] which affects regulation of toxin transport, in Madin Darby Canine Kidney Cells (PMID 23200901)
- Cyclosporine results in increased vasoconstriction, in Mesenteric Arteries (PMID 7865102)
- Phentolamine inhibits the reaction [Cyclosporine results in increased vasoconstriction], in Mesenteric Arteries (PMID 7865102)
